# beta-dihydromenaquinone-9,reduced ferredoxin:oxygen oxidoreductase (omega-hydroxylating)
KEGG reaction R12073

## Equation
beta-Dihydromenaquinone-9 + 2 Reduced ferredoxin + Oxygen <=> omega-Hydroxy-beta-dihydromenaquinone-9 + 2 Oxidized ferredoxin + H2O

## Compounds
H2O (C00001, H2O)
Oxygen (C00007, O2)
Reduced ferredoxin (C00138)
Oxidized ferredoxin (C00139)
beta-Dihydromenaquinone-9 (C21527, C56H82O2)
omega-Hydroxy-beta-dihydromenaquinone-9 (C21885, C56H82O3)

## Enzymes
beta-dihydromenaquinone-9 omega-hydroxylase (EC 1.14.15.27)
